# The Scorpion Toxin, Scoloptoxin (Scoloptoxin) Family (TC 8.B.26)

Transporter Classification Database family. Class 8: Accessory Factors Involved in Transport; subclass 8.B: Ribosomally synthesized protein/peptide toxins/agonists that target channels and carriers. 7 transport systems.

8.B.26.1.1  κ-scoloptoxin of 74 aas. Inhibits K+ currents selectively (Yang et al. 2012).
Example: κ-Scoloptoxin of Scolopendra mutilans (Chinese red-headed centipede) (Scolopendra subspinipes mutilans)
Protein: I6RU32 - Kappa-scoloptoxin(03)-Ssm1a - Scolopendra mutilans (Chinese red-headed centipede) (Scolopendra subspinipes mutilans) - Secreted
Structures: 2M35

8.B.26.1.2  Kappa-SLPTX-Ssm1c toxin of 73 aas that inhibits voltage-gated potassium channels.
Example: kappa toxin Ssm1c of Scolopendra mutilans (Chinese red-headed centipede) (Scolopendra subspinipes mutilans)
Protein: I6S3A0 - Kappa-scoloptoxin(03)-Ssm1c - Scolopendra mutilans (Chinese red-headed centipede) (Scolopendra subspinipes mutilans) - 1 TMS - Secreted

8.B.26.1.3  Mu-SLPTx3-ssm6a is a 46 aas fragment of protein P0DL36. The 3D structure has been solved (PDB# 2MUN). The full length protein sequence is available under TC# 8.B.26.1.4.
Example: SSM61 of Scolopendra mutilans
Protein: 2MUN_A - A Chain A, Mu-scoloptoxin-Ssm6a - Scolopendra mutilans

8.B.26.1.4  Mu-SLPTx3-Ssm6a of 112 aas (full length version). The full length protein contains a signal peptide and a propeptide that are removed postranslationally, and the final protein (the short version) is of 46 aas and corresponds to the C-terminal segment of the full length protein. Its solution structure is available (PDB# 2MUN) but this peptide lacks a RefSeq or UniProt accession # but is included in TCDB under TC# 8.B.26.1.3.
Example: SSM61 of Scolopendra mutilans
Protein: P0DL36 - Mu-scoloptoxin(03)-Ssm2a - Scolopendra mutilans (Chinese red-headed centipede) (Scolopendra subspinipes mutilans) - 1 TMS - Secreted
Structures: 2MUN, 2MZ4

8.B.26.1.5  Uncharacterized protein of 105 aas
Example: UP of Amphibalanus amphitrite
Protein: KAF0287936.1 - hypothetical protein FJT64_013659 - Amphibalanus amphitrite - 1 TMS

8.B.26.1.6  Kappa-scoloptoxin-Ssm1d; Short=Kappa-SLPTX-Ssm1d of 75 aas
Example: κ-scoloptonxin of Scolopendra mutilans (Chinese red-headed centipede) [Ssm1d of Scolopendra mutilans]
Protein: I6RU46 - Kappa-scoloptoxin(03)-Ssm1d - Scolopendra mutilans (Chinese red-headed centipede) (Scolopendra subspinipes mutilans) - 1 TMS - Secreted

8.B.26.1.7  Uncharacteerized protein of 69 aas and 1 N-terminal TMS
Example: UP of Neodiprion lecontei (redheaded pine sawfly)
Protein: XP_015517828.1 - PREDICTED: uncharacterized protein LOC107222827 - Neodiprion lecontei - 1 TMS